A pathway in Homo sapiens.

How the pathway is wired:
- Collagen binds ITGA10
- ITGA10 binds ITGB1
- BMP stimulates HJV (PMID 18976966)
- HJV stimulates HAMP (inhibited by FURIN; PMID 18976966)
- HAMP -> [Iron uptake and transport] (PMID 18976966)
- GNRHR2 -> probably non-functional pseudogene
- TXNIP => Maturation of NK cells
- TXNIP -| TXN (PMID 17603038)
- TXNIP -| Tumour cell growth (PMID 18541147)
- RBM8A -> BCL2L13
- RBM8A -> Required for pre-mRNA as component of the splicosome (PMID 28502770, 29301961)
- RBM8A binds MAGOH:RBM8A complex
- BCL2L13 -| Formation of proapoptotic isoforms
- MAGOH:RBM8A complex -> PYM1 (PMID 16209946, 19409878, 22203037)
- MAGOH:RBM8A complex -| EIF4A3 (PMID 16209946, 19409878, 22203037, 28502770)
- MAGOH:RBM8A complex => [Nonsense-Mediated Decay] (PMID 12718880, 12730685, 19409878, 16209946, 22203037)
- PYM1 => Exon junction complex disassembly in the cytoplasm and translation enhancement of exon junction complex bearing spliced mRNA
- EIF4A3 -> Traps exon junction complex onto spliced mRNA
- ANKRD35 => degradation (stimulated by RBCK1; PMID 36732658)
- ANKRD35 binds SUMO2 (PMID 36732658)
- SUMO2 -| MITD1 (PMID 36732658)
- POLR3GL binds DNA-directed RNA polymerase III complex, POLR3GL variant (PMID 35133940)
- PEX11B binds PEX19 (PMID 11390669, 10704444)
- PEX11B stimulates DNM1 (PMID 12618434)
- PEX11B stimulates Peroxisome proliferation/division (PMID 9792670)
- DNM1 stimulates Peroxisome proliferation/division (PMID 12618434)
- LIX1L => LIX1L
- LIX1L stimulates [Cell cycle] (PMID 26310847)
- ANKRD34A -> Function unknown
- PIAS3 -| STAT3 (PMID 9388184, 21965678)
- PIAS3 stimulates UBE2I (PMID 21965678, 9388184)
- PIAS3 -> Steroid hormone signalling (PMID 21965678, 9388184)
- PIAS3 -> [JAK/STAT pathway] (PMID 21965678, 9388184)
- STAT3 binds DNA
- DDIT4 => degradation (inhibited by TXNIP; PMID 21460850)
- degradation -| mTORC1 (LAMTOR1) (PMID 21460850)
- CCAR2 => CCAR2 (stimulated by PIAS3; PMID 25406032)
- CCAR2 stimulates SIRT1 (PMID 25406032)
- MTA1 => MTA1 (catalysed by PIAS3; PMID 21965678, 9388184)
- MTA1 stimulates HDAC2 (PMID 21965678)
- ZFHX3 => ZFHX3 (requires PIAS3; PMID 24651376)
- HLA-C stimulates CD160 (PMID 12486241)
- CD160 stimulates TNFRSF14
- CD160 stimulates [Angiogenesis] (PMID 16809620)
- CD160 stimulates (LCK, CD3 (CD3D), CD247) (PMID 19109136, 17307798)
- CD160 stimulates (HLA-B, HLA-A, HLA-C, HLA-E, HLA-F, HLA-G) (PMID 9973372, 12486241)
- CD160 -| [TCR signaling] (PMID 25255144)
- CD160 stimulates PI3K (PMID 19109136, 17307798)
- TNFRSF14 stimulates Production of anti-microbial proteins and inflammatory cytokines (By similarity)
- TNFRSF14 stimulates IFNG (By similarity)
- TNFRSF14 -| [Costimulation by the CD28 family] (PMID 18193050)
- PI3K stimulates [PI3K Cascade]
- HLA-G stimulates CD160 (PMID 16809620)
- GPR89A (GPHRA) => Voltage dependent anion channel required for acidification and functions of the Golgi apparatus that may function in counter-ion conductance (PMID 12761501, 18794847)
- PDZK1 binds CFTR (By similarity; PMID 12471024)
- PDZK1 binds (SLC34A3, PDZK1IP1, AKAP10, SLK, SLC22A4, FARP2, SLC22A12, SLC9A3R1 (NHERF1)) (PMID 14531806)
- NUDT17 -> chr1:145,807,817
- NUDT17 -> Probably involved in hydrolysis of nucleoside diphosphate derivatives
- POLR3C -> [Pathways of nucleic acid metabolism and innate immune sensing] (PMID 19609254, 19631370)
- [Pathways of nucleic acid metabolism and innate immune sensing] stimulates Interferon Type I (α/β/δ...) (PMID 19609254, 19631370)
- [Pathways of nucleic acid metabolism and innate immune sensing] stimulates NFKB1 (PMID 19609254, 19631370)
- EGFR => EGFR (catalysed by RNF115; PMID 23418353)
- FLT3 => FLT3 (catalysed by RNF115; PMID 23418353)
- DNA drives transcription or translation of RNA (catalysed by POLR3C; PMID 20154270)
- MET => MET (catalysed by RNF115; PMID 23418353)
- CXCR4 => CXCR4 (catalysed by RNF115; PMID 23418353)
- POLR3F binds BRF1:TBP complex (stimulated by POLR3C; PMID 19609254, 19631370)

Members (68): SLC34A3, RBCK1, GPHRA, EGFR, PDZK1IP1, AKAP10, SLK, SLC22A4, FARP2, MTA1, UBE2I, POLR3C, TXNIP, LCK, ITGB1, PDZK1, SLC22A12, IFNG, CLCN3, HLA-B, CD160, MET, ANKRD35, SUMO2, TNFRSF14, NHERF1, RNF115, LAMTOR1, CXCR4, DDIT4, HJV, CCAR2, PEX19, FLT3, DNM1, CD3D, BRF1, EIF4A3, ZFHX3, STAT3, CD247, CFTR, TXN, MITD1, HAMP, HLA-G, HLA-C, ITGA10, HDAC2, MAGOH, POLR3F, FURIN, POLR3G, SIRT1, NFKB1, HLA-A, GNRHR2, ANKRD34A, PYM1, POLR3GL, RBM8A, BCL2L13, PEX11B, LIX1L, PIAS3, NUDT17, HLA-E, HLA-F

Compounds: BMP, DNA, Collagen, TBP, RNA

This is the pathway: TAR syndrome
Organism: Homo sapiens. WikiPathways WP5362.
Classified as: disease of mental health; disease; disease pathway

The TAR syndrome (Thrombocytopenia with Absent Radius) is a rare genetic disorder caused by a deletion on the chromosome 1 (GRCh37: chr1:145,394,955-145,807,817 according to Kirov et al. 2014 10.1016/j.biopsych.2013.07.022). The most notable symptoms are the absence of the radius bone, reduced platelet count and cardiac defects. Additionally, patients have an increased susceptibility for psychiatric disorders.

Linked pathways: Nonsense-Mediated Decay; Iron uptake and transport; TCR signaling; Angiogenesis; PI3K Cascade; JAK/STAT pathway; Cell cycle; Costimulation by the CD28 family; Pathways of nucleic acid metabolism and innate immune sensing
Diagram labels: Stabilizing; Splicing modulation; LEGEND; Conversion; Stimulation; Catalysis; Binding; Inhibition; Sumoylated; Ubiquitinated; In response to sensing of non-self RNA; In activated NK cells; During viral infection
Notes on components:
- RNF115: BCA2, ZNF364, ring finger protein 115, ZFP364, RABRING7
- HJV: HAEMOJUVELIN, HEMOJUVELIN, HFE2, HFE2A
References:
- Nakamura S et al. (2015) Novel roles for LIX1L in promoting cancer cell proliferation through ROS1-mediated LIX1L phosphorylation. Sci Rep. PMID 26310847
- Matsuda A et al. (2003) Large-scale identification and characterization of human genes that activate NF-kappaB and MAPK signaling pathways. Oncogene. PMID 12761501
- Giustiniani J et al. (2009) Identification and characterization of a transmembrane isoform of CD160 (CD160-TM), a unique activating receptor selectively expressed upon human NK cell activation. J Immunol. PMID 19109136
- Michelle L et al. (2012) Proteins associated with the exon junction complex also control the alternative splicing of apoptotic regulators. Mol Cell Biol. PMID 22203037
- Agrawal S et al. (1999) Cutting edge: MHC class I triggering by a novel cell surface ligand costimulates proliferation of activated human T cells. J Immunol. PMID 9973372
- Li X et al. (2003) The dynamin-like GTPase DLP1 is essential for peroxisome division and is recruited to peroxisomes in part by PEX11. J Biol Chem. PMID 12618434
- Gisler SM et al. (2003) PDZK1: I. a major scaffolder in brush borders of proximal tubular cells. Kidney Int. PMID 14531806
- Zhan X et al. (2018) Structure of a human catalytic step I spliceosome. Science. PMID 29301961
- Shin KH et al. (2008) hnRNP G elicits tumor-suppressive activity in part by upregulating the expression of Txnip. Biochem Biophys Res Commun. PMID 18541147
- Koch J et al. (2010) PEX11 family members are membrane elongation factors that coordinate peroxisome proliferation and maintenance. J Cell Sci. PMID 20826455
- Rabot M et al. (2007) CD160-activating NK cell effector functions depend on the phosphatidylinositol 3-kinase recruitment. Int Immunol. PMID 17307798
- Zhang X et al. (2017) An Atomic Structure of the Human Spliceosome. Cell. PMID 28502770
- Fons P et al. (2006) Soluble HLA-G1 inhibits angiogenesis through an apoptotic pathway and by direct binding to CD160 receptor expressed by endothelial cells. Blood. PMID 16809620
- Silvestri L et al. (2008) The serine protease matriptase-2 (TMPRSS6) inhibits hepcidin activation by cleaving membrane hemojuvelin. Cell Metab. PMID 18976966
- Ablasser A et al. (2009) RIG-I-dependent sensing of poly(dA:dT) through the induction of an RNA polymerase III-transcribed RNA intermediate. Nat Immunol. PMID 19609254
- Wang Y et al. (2023) The E3 ligase RBCK1 reduces the sensitivity of ccRCC to sunitinib through the ANKRD35-MITD1-ANXA1 axis. Oncogene. PMID 36732658
- Burger AM et al. (2005) A novel RING-type ubiquitin ligase breast cancer-associated gene 2 correlates with outcome in invasive breast cancer. Cancer Res. PMID 16288031
- Viganò S et al. (2014) CD160-associated CD8 T-cell functional impairment is independent of PD-1 expression. PLoS Pathog. PMID 25255144
- . PMID 20154270
- Cai G et al. (2008) CD160 inhibits activation of human CD4+ T cells through interaction with herpesvirus entry mediator. Nat Immunol. PMID 18193050
- Chiu YH et al. (2009) RNA polymerase III detects cytosolic DNA and induces type I interferons through the RIG-I pathway. Cell. PMID 19631370
- . PMID 21460850
- Sacksteder KA et al. (2000) PEX19 binds multiple peroxisomal membrane proteins, is predominantly cytoplasmic, and is required for peroxisome membrane synthesis. J Cell Biol. PMID 10704444
- Wang Q et al. (2022) A structural perspective of human RNA polymerase III. RNA Biol. PMID 35133940
- . PMID 25406032
- Schrader M et al. (1998) Expression of PEX11beta mediates peroxisome proliferation in the absence of extracellular stimuli. J Biol Chem. PMID 9792670
- Fransen M et al. (2001) Human pex19p binds peroxisomal integral membrane proteins at regions distinct from their sorting sequences. Mol Cell Biol. PMID 11390669
- Sun X et al. (2014) Characterization of nuclear localization and SUMOylation of the ATBF1 transcription factor in epithelial cells. PLoS One. PMID 24651376
- Gehring NH et al. (2005) Exon-junction complex components specify distinct routes of nonsense-mediated mRNA decay with differential cofactor requirements. Mol Cell. PMID 16209946
- Fribourg S et al. (2003) A novel mode of RBD-protein recognition in the Y14-Mago complex. Nat Struct Biol. PMID 12730685
- Liyanage NP et al. (2007) Regulation of the bioavailability of thioredoxin in the lens by a specific thioredoxin-binding protein (TBP-2). Exp Eye Res. PMID 17603038
- Chung CD et al. (1997) Specific inhibition of Stat3 signal transduction by PIAS3. Science. PMID 9388184
- Gehring NH et al. (2003) Y14 and hUpf3b form an NMD-activating complex. Mol Cell. PMID 12718880
- Maeda Y et al. (2008) GPHR is a novel anion channel critical for acidification and functions of the Golgi apparatus. Nat Cell Biol. PMID 18794847
- Le Bouteiller P et al. (2002) Engagement of CD160 receptor by HLA-C is a triggering mechanism used by circulating natural killer (NK) cells to mediate cytotoxicity. Proc Natl Acad Sci U S A. PMID 12486241
- Amemiya Y et al. (2008) Autoubiquitination of BCA2 RING E3 ligase regulates its own stability and affects cell migration. Mol Cancer Res. PMID 18819927
- Lee HC et al. (2009) Exon junction complex enhances translation of spliced mRNAs at multiple steps. Biochem Biophys Res Commun. PMID 19409878
- . PMID 21965678
- Gentzsch M et al. (2003) The PDZ-binding chloride channel ClC-3B localizes to the Golgi and associates with cystic fibrosis transmembrane conductance regulator-interacting PDZ proteins. J Biol Chem. PMID 12471024
- Smith CJ et al. (2013) The E3 ubiquitin ligases RNF126 and Rabring7 regulate endosomal sorting of the epidermal growth factor receptor. J Cell Sci. PMID 23418353